Pathway figure: Prophylactic Evidence of MSCs-Derived Exosomes in Doxorubicin/Trastuzumab-Induced Cardiotoxicity: Beyond Mechanistic Target of NRG-1/Erb Signaling Pathway
Paper: Prophylactic Evidence of MSCs-Derived Exosomes in Doxorubicin/Trastuzumab-Induced Cardiotoxicity: Beyond Mechanistic Target of NRG-1/Erb Signaling Pathway. Nesrine Ebrahim, et al. Int J Mol Sci. 2022 Jun;23(11):5967. PMC9181089, F17

Caption: Timeline of the experimental design.
